8-((4-chlorophenyl)thio)cyclic-3',5'-AMP
Canis lupus familiaris, Comparative Toxicogenomics Database, MeSH C015929

Interactions in context:
- [1-Methyl-3-isobutylxanthine co-treated with 8-((4-chlorophenyl)thio)cyclic-3',5'-AMP] results in increased activity of CFTR protein (PMID 15161604)
